FOXO-mediated transcription of cell death genes

Organism: Homo sapiens
Source: Reactome R-HSA-9614657

Parent pathway: FOXO-mediated transcription

FOXO transcription factors promote expression of several pro-apoptotic genes, such as FASLG (Brunet et al. 1999, Ciechomska et al. 2003, Chen et al. 2013, Li et al. 2015), PINK1 (Mei et al. 2009, Sengupta et al. 2011), BCL2L11 (BIM) (Gilley et al. 2003, Urbich et al. 2005, Chuang et al. 2007, Hughes et al. 2011, Chen et al. 2013, Wang et al. 2016), BCL6 (Tang et al. 2002, Fernandez de Mattos et al. 2004, Shore et al. 2006) and BBC3 (PUMA) (Dudgeon et al. 2010, Hughes et al. 2011, Liu et al. 2015, Wu et al. 2016, Liu et al. 2017, Fitzwalter et al. 2018). FOXO-mediated induction of cell death genes is important during development, for example during nervous system development, where FOXO promotes neuronal death upon NGF withdrawal (Gilley et al. 2003), and also contributes to the tumor-suppressive role of FOXO factors (Arimoto Ishida et al. 2004). FOXO1 transcriptional activity is implicated in the cell death of enteric nervous system (ENS) precursors. RET signaling, which activates PI3K/AKT signaling, leading to inhibition of FOXO mediated transcription, ensures survival of ENS precursors (Srinivasan et al. 2005).
Transcription of the STK11 (LKB1) gene, encoding Serine/threonine-protein kinase STK11 (also known as Liver kinase B1), which regulates diverse cellular processes, including apoptosis, is directly stimulated by FOXO3 and FOXO4 (Lutzner et al. 2012).
PMID: 15866051, 12913110, 27730540, 26715362, 14701673, 20978166, 22412893, 19276113, 16943287, 29533771, 23707940, 15824087, 26780985, 25425107, 15509806, 28890329, 14576824, 21164521, 21159781, 17667983, 11777915, 10102273

Steps in order:

1. NF-Y and CREBBP,EP300 constitutively bind BCL2L11 gene promoter
Based on studies in rat neurons, the NF-Y transcription factor complex (composed of NFYA, NFYB and NFYC) and histone acetyltransferases EP300 (p300) and/or CREBBP (CBP) constitutively bind to evolutionarily conserved sites in the promoter of the BCL2L11 (BIM) gene (Hughes et al. 2011).
Inputs: BIM gene (BCL2L11) + NF-Y + CBP/p300
Outputs: NF-Y:CREBBP,EP300:BCL2L11 gene
Location: nucleoplasm
Where:
  NF-Y = complex of NFYC, NFYA, NFYB
  CBP/p300 = any of CREBBP, EP300
  NF-Y:CREBBP,EP300:BCL2L11 gene = complex of BIM gene (BCL2L11), NF-Y, CBP/p300
PMID: 21164521
Followed by: step 2

2. FOXO1,FOXO3,(FOXO4) bind BCL2L11 gene promoter
Based on studies in rat neurons, in the absence of PI3K/AKT signaling, as happens under conditions of NGF withdrawal, for example, FOXO transcription factors, FOXO3, FOXO1 and probably also FOXO4 bind evolutionarily conserved forkhead box elements in the promoter of the BCL2L11 (BIM) gene (Gilley et al. 2003) and co-immunoprecipitate with the BCL2L11 promoter-bound NF-Y complex (Hughes et al. 2011).
Inputs: NF-Y:CREBBP,EP300:BCL2L11 gene + FOXO1,FOXO3,(FOXO4)
Outputs: FOXO1,FOXO3,(FOXO4):NF-Y:CREBBP,EP300:BCL2L11 gene
Location: nucleoplasm
Where:
  FOXO1,FOXO3,(FOXO4) = any of FOXO1, FOXO3, FOXO4
  FOXO1,FOXO3,(FOXO4):NF-Y:CREBBP,EP300:BCL2L11 gene = complex of NF-Y:CREBBP,EP300:BCL2L11 gene, FOXO1,FOXO3,(FOXO4)
PMID: 12913110, 21164521
Followed by: step 3

3. BCL2L11 gene expression is stimulated by FOXO1,FOXO3,(FOXO4) and NF-Y
BCL2L11 (BIM) gene transcription is stimulated by FOXO transcription factors FOXO1 (Gilley et al. 2003), FOXO3 (Gilley et al. 2003, Hughes et al. 2011) and FOXO4 (Urbich et al. 2005, Chuang et al. 2007, Chen et al. 2013, Wang et al. 2016), the NF-Y transcription factor complex (Hughes et al. 2011), and histone acetyltransferases CREBBP and/or EP300 (Hughes et al. 2011). Direct transcriptional regulation of BCL2L11 gene has not been demonstrated for FOXO4. FOXO-mediated upregulation of the pro-apoptotic BCL2L11 plays an important role in NGF withdrawal-induced death of sympathetic neurons (Gilley et al. 2003, Hughes et al. 2011).
FOXO-mediated upregulation of BCL2L11 gene transcription is positively regulated by DDIT3 (CHOP) through an unknown mechanism that may involve binding of DDIT3 to FOXO3 (Ghosh et al. 2012).
Inputs: BIM gene (BCL2L11) [nucleoplasm]
Outputs: BCL2L11 [cytosol]
Activated by: DDIT3 [nucleoplasm] | FOXO1,FOXO3,(FOXO4):NF-Y:CREBBP,EP300:BCL2L11 gene [nucleoplasm] (active unit: FOXO1,FOXO3,(FOXO4), NF-Y, CBP/p300)
PMID: 12913110, 21164521, 17667983, 23707940, 15824087, 26780985, 22761832

4. FOXO3,(FOXO1) bind BBC3 gene first intron
FOXO3 binds forkhead box elements in the first intron of the BBC3 (PUMA) gene (Dudgeon et al. 2010, Fitzwalter et al. 2018). As FOXO1 upregulates BBC3 transcription, it is probable that FOXO1 can also associate with forkhead box elements in the BBC3 gene locus.
Inputs: BBC3 gene + FOXO3,(FOXO1)
Outputs: FOXO3,(FOXO1):BBC3 gene
Location: nucleoplasm
Where:
  FOXO3,(FOXO1) = any of FOXO3, FOXO1
  FOXO3,(FOXO1):BBC3 gene = complex of BBC3 gene, FOXO3,(FOXO1)
PMID: 20978166, 29533771
Followed by: step 5

5. BBC3 gene expression is stimulated by FOXO3,(FOXO1)
Transcription of the pro-apoptotic BBC3 (PUMA) gene is directly stimulated by FOXO3 (Dudgeon et al. 2010, Fitzwalter et al. 2018). FOXO1 upregulates BBC3 transcription (Hughes et al. 2011, Liu et al. 2015, Wu et al. 2016, Liu et al. 2017), but direct binding to the BBC3 gene locus has not been demonstrated.
FOXO-mediated upregulation of BBC3 gene transcription is positively regulated by DDIT3 (CHOP) through an unknown mechanism. DDIT3 is able to bind FOXO3, but the physiological role and context of this protein complex is not known (Ghosh et al. 2012).
Inputs: BBC3 gene [nucleoplasm]
Outputs: BBC3 [cytosol]
Activated by: DDIT3 [nucleoplasm] | FOXO3,(FOXO1):BBC3 gene [nucleoplasm] (active unit: FOXO3,(FOXO1))
PMID: 28890329, 27730540, 20978166, 29533771, 21196578, 25425107, 22761832

6. FOXO1,FOXO3,(FOXO4) bind FASLG gene promoter
Unphosphorylated FOXO1 (Ciechomska et al. 2003) and FOXO3 (Brunet et al. 1999), and possibly FOXO4, can bind to three Forkhead-responsive elements in the promoter of the FASLG gene. The FASLG gene encodes FAS ligand (also known as TNFSF6 or CD95-L), a cytokine that binds the FAS receptor (TNFRSF6) and triggers extrinsic apoptosis pathway. AKT-mediated phosphorylation of FOXO3 prevents binding of FOXO3 to the FASLG promoter (Brunet et al. 1999).
Inputs: FASLG gene + FOXO1,FOXO3,(FOXO4)
Outputs: FOXO1,FOXO3,(FOXO4):FASLG gene
Location: nucleoplasm
Where:
  FOXO1,FOXO3,(FOXO4):FASLG gene = complex of FASLG gene, FOXO1,FOXO3,(FOXO4)
PMID: 14576824, 10102273
Followed by: step 7

7. FASLG gene expression is stimulated by FOXO1,FOXO3,(FOXO4)
Binding of FOXO1 (Ciechomska et al. 2003) or FOXO3 (Brunet et al. 1999, Arimoto-Ishida et al. 2004) to the promoter of the FASLG gene directly stimulates FASLG transcription. FOXO4 stimulates FASLG gene expression, as microRNA-mediated inhibition of FOXO4 mRNA translation results in decreased levels of FASLG. Direct binding of FOXO4 to the FASLG gene promoter, however, has not been demonstrated (Chen et al. 2013, Li et al. 2015). FASLG (Fas ligand) is a cytokine that belongs to the family of tumor necrosis factors involved in extrinsic apoptotic signaling. In ovarian cancer, cisplatin resistance may be partially attributable to inhibition of FOXO3-mediated induction of FASLG by PI3K/AKT signaling cascade (Arimoto-Ishida et al. 2004).
Inputs: FASLG gene [nucleoplasm]
Outputs: FASLG(1-281) [extracellular region]
Activated by: FOXO1,FOXO3,(FOXO4):FASLG gene [nucleoplasm] (active unit: FOXO1,FOXO3)
PMID: 14576824, 26715362, 14701673, 23707940, 10102273

8. FOXO3,FOXO4,(FOXO1) bind BCL6 gene promoter
FOXO3 (Fernandez de Mattos et al. 2004), FOXO4 (AFX) (Tang et al. 2002), and probably FOXO1 (Shore et al. 2006) bind to forkhead box elements in the promoter of the BCL6 gene.
Inputs: FOXO3,FOXO4,(FOXO1) + BCL6 gene
Outputs: FOXO3,FOXO4,(FOXO1):BCL6 gene
Location: nucleoplasm
Where:
  FOXO3,FOXO4,(FOXO1) = any of FOXO3, FOXO4, FOXO1
  FOXO3,FOXO4,(FOXO1):BCL6 gene = complex of FOXO3,FOXO4,(FOXO1), BCL6 gene
PMID: 15509806, 11777915, 16943287
Followed by: step 9

9. BCL6 gene expression is stimulated by FOXO3,FOXO4,(FOXO1)
Transcription of the BCL6 gene, encoding a pro-apoptotic transcriptional repressor, is directly stimulated by FOXO3 (Fernandez de Mattos et al. 2004) and FOXO4 (AFX) (Tang et al. 2002). FOXO1 stimulates BCL6 gene transcription (Shore et al. 2006), but direct binding of FOXO1 to the BCL6 gene promoter has not been demonstrated.
Inputs: BCL6 gene
Outputs: BCL6
Location: nucleoplasm
Activated by: FOXO3,FOXO4,(FOXO1):BCL6 gene (active unit: FOXO3,FOXO4,(FOXO1))
PMID: 15509806, 11777915, 16943287

10. FOXO1,FOXO3 bind PINK1 gene promoter
FOXO1 (Sengupta et al. 2011) and FOXO3 (Mei et al. 2009, Sengupta et al. 2011) bind forkhead box elements in the promoter region of the PINK1 gene.
Inputs: PINK1 gene + FOXO1,FOXO3
Outputs: FOXO1,FOXO3:PINK1 gene
Location: nucleoplasm
Where:
  FOXO1,FOXO3 = any of FOXO1, FOXO3
  FOXO1,FOXO3:PINK1 gene = complex of PINK1 gene, FOXO1,FOXO3
PMID: 21159781, 19276113
Followed by: step 11

11. PINK1 gene expression is stimulated by FOXO1,FOXO3
FOXO1 (Sengupta et al. 2011) and FOXO3 (Mei et al. 2009, Sengupta et al. 2011) stimulate PINK1 gene transcription in both human (Mei et al. 2009) and mouse cells. FOXO3-mediated induction of PINK1 plays an important role in the survival of lymphocytes (Mei et al. 2009).
Inputs: PINK1 gene [nucleoplasm]
Outputs: PINK1 [cytosol]
Activated by: FOXO1,FOXO3:PINK1 gene [nucleoplasm] (active unit: FOXO1,FOXO3)
PMID: 21159781, 19276113

12. FOXO1,FOXO3 bind CITED2 gene promoter
Both FOXO1 (Sengupta et al. 2011) and FOXO3 (Bakker, van Dijk et al. 2007, Bakker, Harris and Mak 2007) can bind forkhead box elements in the promoter region of the CITED2 gene. The involvement of specific FOXO family members (Sengupta et al. 2011), specific forkhead box elements (Bakker, Harris and Mak 2007) and required co-factors, such as STAT5 (Bakker, van Dijk et al. 2007), depends on the cell type and the trigger of FOXO activity.
Inputs: CITED2 gene + FOXO1,FOXO3
Outputs: FOXO1,FOXO3:CITED2 gene
Location: nucleoplasm
Where:
  FOXO1,FOXO3:CITED2 gene = complex of CITED2 gene, FOXO1,FOXO3
PMID: 21159781, 17353275, 18158893
Followed by: step 13

13. CITED2 gene expression is stimulated by FOXO1,FOXO3
FOXO1 and FOXO3 directly stimulate transcription of the CITED2 gene, encoding a transcription factor CITED2 (also known as MRG1). In erythroid cell progenitors, FOXO3-mediated induction of CITED2 transcription may require erythropoietin-induced formation of the complex of FOXO3 and STAT5 (Bakker et al. 2007). FOXO3-mediated induction of CITED2 in response to hypoxic stress prevents HIF1-induced apoptosis (Bakker et al. 2007). Upregulation of CITED2, mediated by FOXO1 and/or FOXO3, enables survival of cardiomyocytes under oxidative stress (Sengupta et al. 2011). Vascular insulin resistance in type 2 diabetes leads to FOXO1-mediated upregulation of CITED2, which interferes with HIF-induced angiogenesis (Wang et al. 2016).
Inputs: CITED2 gene
Outputs: CITED2
Location: nucleoplasm
Activated by: FOXO1,FOXO3:CITED2 gene (active unit: FOXO1,FOXO3)
PMID: 27561725, 21159781, 17353275, 18158893

14. FOXO3,FOXO4 bind STK11 gene promoter
FOXO3 and FOXO4 bind to forkhead box elements in the promoter region of the STK11 (LKB1) gene, encoding Serine/threonine-protein kinase STK11 (also known as Liver kinase B1). The promoter of the STK11 gene also possesses binding sites for transcription factors NF-Y and SP1. It is unclear if FOXO3 and FOXO4 cooperate with NF-Y and SP1 in the induction of STK11 transcription (Lutzner et al. 2012).
Inputs: FOXO3,FOXO4 + LKB1 gene (STK11)
Outputs: FOXO3,FOXO4:STK11 gene
Location: nucleoplasm
Where:
  FOXO3,FOXO4 = any of FOXO3, FOXO4
  FOXO3,FOXO4:STK11 gene = complex of FOXO3,FOXO4, LKB1 gene (STK11)
PMID: 22412893
Followed by: step 15

15. STK11 gene transcription is stimulated by FOXO3,FOXO4
Transcription of the STK11 (LKB1) gene, encoding Serine/threonine-protein kinase STK11 (also known as Liver kinase B1) is directly stimulated by FOXO3 and FOXO4. It is unclear if FOXO3 and FOXO4 cooperate with NF-Y and SP1, which can also bind to the STK11 gene promoter, in the induction of STK11 transcription (Lutzner et al. 2012). STK11 regulates diverse cellular processes, including apoptosis (reviewed in Zhao and Xu 2014).
Inputs: LKB1 gene (STK11)
Outputs: STK11
Location: nucleoplasm
Activated by: FOXO3,FOXO4:STK11 gene (active unit: FOXO3,FOXO4)
PMID: 22412893, 24387336

Genes (16): BBC3, BCL2L11, BCL6, CITED2, CREBBP, DDIT3, EP300, FASLG, FOXO1, FOXO3, FOXO4, NFYA, NFYB, NFYC, PINK1, STK11